A KEGG ortholog group

## Reactions catalysed
* ATP + Acetyl-CoA + HCO3- <=> ADP + Orthophosphate + Malonyl-CoA (R00742)
* ATP + Propanoyl-CoA + HCO3- <=> ADP + Orthophosphate + (S)-Methylmalonyl-CoA (R01859)

## Pathways
* Valine, leucine and isoleucine degradation (map00280)
* Glyoxylate and dicarboxylate metabolism (map00630)
* Propanoate metabolism (map00640)
* Carbon fixation pathways in prokaryotes (map00720)
* Metabolic pathways (map01100)
* Biosynthesis of secondary metabolites (map01110)
* Microbial metabolism in diverse environments (map01120)
* Carbon metabolism (map01200)

## Modules
* Hydroxypropionate-hydroxybutylate cycle (M00375)
* Propanoyl-CoA metabolism, propanoyl-CoA => succinyl-CoA (M00741)

## Functional classification
* Enzymes > 6. Ligases > 6.4  Forming carbon-carbon bonds > 6.4.1  Ligases that form carbon-carbon bonds (only sub-subclass identified to date) > 6.4.1.2  acetyl-CoA carboxylase
* Enzymes > 6. Ligases > 6.4  Forming carbon-carbon bonds > 6.4.1  Ligases that form carbon-carbon bonds (only sub-subclass identified to date) > 6.4.1.3  propionyl-CoA carboxylase

This ortholog is acetyl-CoA/propionyl-CoA carboxylase.
KEGG ortholog K01964
EC: 6.4.1.2, 6.4.1.3

## Cross-references
* COG: COG0439
* GO: 0003989 0004658

## References
* Ramos-Vera WH et al. Identification of missing genes and enzymes for autotrophic carbon fixation in crenarchaeota. J Bacteriol 193:1201-11 (2011) doi:10.1128/JB.01156-10
* Chuakrut S et al. Characterization of a bifunctional archaeal acyl coenzyme A carboxylase. J Bacteriol 185:938-47 (2003) doi:10.1128/JB.185.3.938-947.2003
